Relations of Homo sapiens PNPLA2 in HumanCyc, through Pathway Commons
The pairs below are inferred automatically from reactions and complexes. Any citations are for those, not for the pair itself.

PNPLA2 catalyses a step that follows the step catalysed by DGAT1 [PMID 9756920, 11481335, 14521909, 15364929, 15671038, 20034933 and 1 more]; DGAT2 [PMID 9756920, 11481335, 14521909, 15364929, 15671038, 20034933 and 1 more]; MOGAT1; MOGAT3.
PNPLA2 catalyses a step that precedes the step catalysed by AGK; CEPT1 [PMID 10191259, 10893425, 12216837, 12221122, 15364929, 17132865 and 2 more]; DGAT1 [PMID 9756920, 11481335, 14521909, 15364929, 15671038, 20034933 and 1 more]; DGAT2 [PMID 9756920, 11481335, 14521909, 15364929, 15671038, 20034933 and 1 more]; DGKA; DGKB; DGKD; DGKE; DGKG; DGKH; DGKI; DGKK; DGKQ; DGKZ; MOGAT1; MOGAT3; SELENOI [PMID 10191259, 10893425, 12216837, 12221122, 15364929, 17132865 and 2 more].